# RPGR
Type: protein
Organism: Homo sapiens
Identifier: Q92834
Protein name: X-linked retinitis pigmentosa GTPase regulator

Curated causal relations that act on it:
- RPGRIP1 (X-linked retinitis pigmentosa GTPase regulator-interacting protein 1) down-regulates the activity of RPGR by binding.
  Evidence (PMID 20631154; Homo sapiens): The RPGR H98Q and F130C mutants exhibit compromised interaction with RPGRIP1, suggesting that RPGR–RPGRIP1 interaction may be an important determinant of RPGR activity. As RPGRIP1 appears to link RPGR to the cilium, it is possible that RPGR's effect on RAB8A function may occur in distinct subcellular compartments of photoreceptors and that RPGRIP1 and other interacting proteins may modulate targeting of RPGR to such compartments.